Curated chemical-gene interactions, Comparative Toxicogenomics Database
Organism: Canis lupus familiaris

Effects on cell and tissue processes:
- [Polychlorinated Biphenyls affects putrescine biosynthetic process] which results in decreased abundance of the compound, in Brain (PMID 31195005)

Compound: Putrescine (MeSH D011700)
